Automatic matches of the figure's words to Homo sapiens gene names (unchecked): OGA, OGT, PDC, CS
Automatic matches of the figure's words to Mus musculus gene names (unchecked): Oga, Ogt, cac, Pdc, Cs, nv

Caption: Schematic demonstrating of [U‐13C]glucose to CAC and PPP, and protein expression levels in HBP. NADPH and M2 pyruvate, produced by PPP, were significantly low in PAB compared with Control. Values are presented as means±SE; n=4 per group. *P<0.05, **P<0.01 vs Control. ACoA indicates acetyl‐CoA; AU, arbitrary units; CAC, citric acid cycle; CS, citrate synthase; GFAT, glutamine‐fructose‐6‐phosphate transaminase; Glc, glucose; Gln, glutamine; Glu, glutamate; HBP, hexosamine biosynthetic pathway; α‐KG, α‐ketoglutarate; MPE, molar percent enrichment; NADP+, the oxidized form of nicotinamide adenine dinucleotide phosphate; NADPH, the reduced form of nicotinamide adenine dinucleotide phosphate; OAA, oxaloacetate; OGA, O‐GlcNAcase; O‐GlcNAc, O‐linked N‐acetylglucosamine; OGT, O‐GlcNAc transferase; PAB, pulmonary artery banding; PDC, pyruvate decarboxylation; PDH, pyruvate dehydrogenase; PPP, pentose phosphate pathway; R5P, ribose‐5‐phosphate.
Paper: Metabolic Response of the Immature Right Ventricle to Acute Pressure Overloading. Masaki Kajimoto, et al. J Am Heart Assoc. 2018 Jun 5;7(11):e008570. PMC6015375, F6
Pathway figure: Schematic demonstrating of [U‐13C]glucose to CAC and PPP, and protein expression levels in HBP
